RHEA:69200: tubulin-glutamate ligase

Enzyme classification: EC 6.3.2.61, tubulin-glutamate ligase
Equation: gamma-L-glutamyl-L-glutamyl-[tubulin] + L-glutamate + ATP = L-glutamyl-gamma-L-glutamyl-L-glutamyl-[tubulin] + ADP + phosphate + H(+)
Participants:
- gamma-L-glutamyl-L-glutamyl-[tubulin]: GENERIC:17630; reactive part gamma-L-glutamyl-L-glutamate residue (CHEBI:143622)
- L-glutamate [L-glutamate(1−)]: CHEBI:29985; formula C5H8NO4, charge -1; SMILES [NH3+][C@@H](CCC(=O)[O-])C(=O)[O-]
- ATP [ATP(4−)]: CHEBI:30616; formula C10H12N5O13P3, charge -4; SMILES Nc1ncnc2c1ncn2[C@@H]1O[C@H](COP(=O)([O-])OP(=O)([O-])OP(=O)([O-])[O-])[C@@H](O)[C@H]1O
- L-glutamyl-gamma-L-glutamyl-L-glutamyl-[tubulin]: GENERIC:17632; reactive part L-glutamyl-gamma-L-glutamyl-L-glutamate residue (CHEBI:183054)
- ADP [ADP(3−)]: CHEBI:456216; formula C10H12N5O10P2, charge -3; SMILES Nc1ncnc2c1ncn2[C@@H]1O[C@H](COP(=O)([O-])OP(=O)([O-])[O-])[C@@H](O)[C@H]1O
- phosphate [hydrogenphosphate]: CHEBI:43474; formula HO4P, charge -2; SMILES O=P([O-])([O-])O
- H(+) [hydron]: CHEBI:15378; formula H, charge 1; SMILES [H+]
Reaction SMILES (left to right): *N[C@@H](CCC(=O)N[C@@H](CCC(=O)[O-])C(=O)[O-])C(*)=O.[NH3+][C@@H](CCC(=O)[O-])C(=O)[O-].NC1=NC=NC2=C1N=CN2[C@@H]1O[C@H](COP(=O)([O-])OP(=O)([O-])OP(=O)([O-])[O-])[C@@H](O)[C@H]1O>>*N[C@@H](CCC(=O)N[C@@H](CCC(=O)[O-])C(=O)N[C@@H](CCC(=O)[O-])C(=O)[O-])C(*)=O.NC1=NC=NC2=C1N=CN2[C@@H]1O[C@H](COP(=O)([O-])OP(=O)([O-])[O-])[C@@H](O)[C@H]1O.O=P([O-])([O-])O.[H+]
Status: approved, chemically balanced.
Cross-references: MetaCyc RXN-20881
Specific form of: gamma-L-glutamyl-L-glutamyl-[protein] + L-glutamate + ATP = L-glutamyl-gamma-L-glutamyl-L-glutamyl-[protein] + ADP + phosphate + H(+) (RHEA:69188)
General form of 1 reaction(s):
- gamma-L-glutamyl-L-glutamyl-[beta-tubulin] + L-glutamate + ATP = L-glutamyl-gamma-L-glutamyl-L-glutamyl-[beta-tubulin] + ADP + phosphate + H(+) (RHEA:69204)

Literature: PMID:25957412, PMID:15890843, PMID:10564646, PMID:18586949, PMID:10508923, PMID:17499049, PMID:1720781, PMID:9622491
